Reactions recorded in ECMDB (Escherichia coli K-12 MG1655)

Adenosine triphosphate + Coenzyme A + Hydrogen ion + Tetradecenoate (N-C14:1) => Adenosine monophosphate + Hydrogen ion + Pyrophosphate + (2E)-Tetradecenoyl-CoA (PMID 21988831)
CMP-3-Deoxy-D-manno-octulosonate + lipid IVA <=> Hydrogen ion + KDO-lipid IV(A) + Cytidine monophosphate
KDO-lipid IV(A) + CMP-3-Deoxy-D-manno-octulosonate <=> Hydrogen ion + α-Kdo-(2->4)-α-Kdo-(2->6)-lipid IVA + Cytidine monophosphate
NAD + 2-Deoxygluconate <=> Hydrogen ion + NADH + 3-Dehydro-2-deoxy-D-gluconate
Oxygen + L-Aspartic acid => Hydrogen ion + Hydrogen peroxide + Iminoaspartic acid
Water + NAD + Lactaldehyde => Hydrogen ion + NADH + L-Lactic acid (R01446)
Coenzyme A + Carnitine + Adenosine triphosphate => L-Carnitinyl-CoA + Adenosine monophosphate + Pyrophosphate
2,3-Bis(3-hydroxytetradecanoyl)-beta-D-glucosaminyl 1-phosphate + UDP-2,3-Bis(3-hydroxytetradecanoyl)glucosamine => Hydrogen ion + 2,3,2',3'-Tetrakis(3-hydroxytetradecanoyl)-D-glucosaminyl-1,6-beta-D-glucosamine 1-phosphate + Uridine 5'-diphosphate (R04606)
Water + UDP-2,3-Bis(3-hydroxytetradecanoyl)glucosamine => Hydrogen ion + 2,3-Bis(3-hydroxytetradecanoyl)-beta-D-glucosaminyl 1-phosphate + Uridine 5'-monophosphate
L-Ribulose 5-phosphate <= L-Xylulose 5-phosphate
L-Malic acid + a quinone => Oxalacetic acid + a quinol
Acetyl-CoA + Water + Glyoxylic acid => Hydrogen ion + L-Malic acid + Coenzyme A
a 1,4-α-D-glucan + Water => a 1,4-α-D-glucan + D-Glucose
D-Mannonate => Water + 2-Keto-3-deoxy-D-gluconic acid
Adenosine triphosphate + L-Phenylalanine + tRNA(Phe) <=> Adenosine monophosphate + L-Phenylalanyl-tRNA(Phe) + Pyrophosphate (R03660; PMID 21988831)
4-Hydroxy-2-oxopentanoate <=> Acetaldehyde + Pyruvic acid
2 Hydrogen peroxide <=> 2 Water + Oxygen (R00009; PMID 22102590, 21988831)
Hydrogen ion + 3-(3-Hydroxyphenyl)propionate + NADH + Oxygen => Water + 3-(2,3-Dihydroxyphenyl)propionic acid + NAD
N-Acetyl-D-glucosamine + Adenosine triphosphate => Hydrogen ion + N-Acetyl-D-Glucosamine 6-Phosphate + ADP (R01201)
N-Acetylmuramoyl-L-alanyl-D-glutamyl-meso-2,6-diaminopimelyl-D-alanyl-D-alanine-diphosphoundecaprenol + Uridine diphosphate-N-acetylglucosamine <=> Hydrogen ion + N-Acetylmuramoyl-L-alanyl-D-glutamyl-L-lysyl-D-alanyl-D-alanine-diphosphoundecaprenyl-N-acetylglucosamine + Uridine 5'-diphosphate
Hydrogen ion + a ubiquinone + NADH <=> a ubiquinol + NAD
N-Acetylornithine + alpha-Ketoglutarate <=> N-Acetyl-L-glutamate 5-semialdehyde + L-Glutamate (R02283; PMID 21988831)
Water + NAD => Hydrogen ion + Nicotinamide ribotide + Adenosine monophosphate
Hydrogen ion + Adenosine triphosphate + Nicotinamide ribotide => Pyrophosphate + Nicotinic acid adenine dinucleotide
Cytidine triphosphate + Water => Cytidine monophosphate + Hydrogen ion + Pyrophosphate (R00515; PMID 22102590, 21988831)
Niacinamide + Water => Hydrogen ion + Nicotinic acid + Ammonia (R01268)
Nicotinamide ribotide + Pyrophosphate <= Hydrogen ion + Nicotinic acid + Phosphoribosyl pyrophosphate (R01724)
Adenosine triphosphate + 2-Succinylbenzoate + Coenzyme A => Adenosine monophosphate + Pyrophosphate + 2-Succinylbenzoyl-CoA (R04030)
L-Asparagine + Water => L-Aspartic acid + Ammonium (PMID 21988831)
(1R,6R)-6-Hydroxy-2-succinylcyclohexa-2,4-diene-1-carboxylate => 2-Succinylbenzoate + Water (R04031)
Water + Porphobilinogen <=> Hydrogen ion + Ammonia + Hydroxymethylbilane
Ornithine + Carbamoylphosphate <=> Hydrogen ion + Citrulline + Phosphate (R01398)
Oxamate + Carbamoylphosphate <= Phosphate + Oxalureate
Adenosine triphosphate + Coenzyme A + Decanoate (N-C10:0) + Hydrogen ion => Adenosine monophosphate + Decanoyl-CoA (N-C10:0CoA) + Hydrogen ion + Pyrophosphate (PMID 21988831)
Oxalacetic acid + Adenosine triphosphate => Carbon dioxide + Phosphoenolpyruvic acid + ADP
6-Phosphogluconic acid => 2-Keto-3-deoxy-6-phosphogluconic acid + Water (R02036)
Adenosine triphosphate + Coenzyme A + Hydrogen ion + Caprylic acid => Adenosine monophosphate + Hydrogen ion + Octanoyl-CoA + Pyrophosphate (PMID 21988831)
an L-1-phosphatidylglycerol-phosphate + Water <=> an L-1-phosphatidyl-glycerol + Phosphate
Coenzyme A + phenylacetate + Adenosine triphosphate => Phenylacetyl-CoA + Pyrophosphate + Adenosine monophosphate
Adenosine triphosphate + Coenzyme A + Hydrogen ion + Hexadecenoate (n-C16:1) => Adenosine monophosphate + Hydrogen ion + (2E)-Hexadecenoyl-CoA + Pyrophosphate (PMID 21988831)
UDP-N-Acetylmuramoyl-L-alanyl-D-glutamyl-6-carboxy-L-lysyl-D-alanyl-D-alanine + Di-trans,poly-cis-undecaprenyl phosphate => N-Acetylmuramoyl-L-alanyl-D-glutamyl-meso-2,6-diaminopimelyl-D-alanyl-D-alanine-diphosphoundecaprenol + Uridine 5'-monophosphate
a CDP-diacylglycerol + Glycerol 3-phosphate <=> Cytidine monophosphate + an L-1-phosphatidylglycerol-phosphate + Hydrogen ion
Glucose 1-phosphate <=> α-D-glucose 6-phosphate
Adenosine triphosphate + Coenzyme A + Hydrogen ion + Hexanoate (N-C6:0) => Adenosine monophosphate + Hydrogen ion + Hexanoyl-CoA + Pyrophosphate (PMID 21988831)
5-Aminolevulinic acid <=> Hydrogen ion + Water + Porphobilinogen (R00036)
Guanosine 3',5'-bis(diphosphate) + Water => Hydrogen ion + Pyrophosphate + Guanosine diphosphate
PhosphoribosylformiminoAICAR-phosphate => Phosphoribulosylformimino-AICAR-P (R04640)
Coenzyme A + Propionic acid + Adenosine triphosphate => Propionyl-CoA + Pyrophosphate + Adenosine monophosphate
Adenosine triphosphate + Coenzyme A + Hydrogen ion + Octadecenoate (N-C18:1) => Adenosine monophosphate + Hydrogen ion + Octadecenoyl-CoA (N-C18:1CoA) + Pyrophosphate (PMID 21988831)
Iron + Protoporphyrin IX => Heme + Hydrogen ion
5-Phosphoribosylamine + Pyrophosphate + L-Glutamate <= Phosphoribosyl pyrophosphate + L-Glutamine + Water (R01072)
N-(5-Phospho-D-ribosyl)anthranilate + Pyrophosphate <= 2-Aminobenzoic acid + Phosphoribosyl pyrophosphate
L-Glutamine + Water => L-Glutamate + Ammonium (PMID 21988831)
Putrescine + Oxoglutaric acid <=> 4-Aminobutyraldehyde + L-Glutamate
Adenosine triphosphate + Pyridoxal => Hydrogen ion + ADP + Pyridoxal 5'-phosphate
NAD(P)+ + (S)-Ureidoglycolic acid => NAD(P)H + Oxalureate + Hydrogen ion
Nitrite + Water + Cytochromes-C-Oxidized <=> Nitrate + Cytochromes-C-Reduced
NAD(P)H + Nitric oxide + Oxygen => NAD(P)+ + Nitrate + Hydrogen ion
4,6-Dideoxy-4-oxo-dTDP-D-glucose + L-Glutamate <=> dTDP-D-Fucosamine + Oxoglutaric acid
L-Rhamnulose + Adenosine triphosphate => Hydrogen ion + L-Rhamnulose 1-phosphate + ADP